Reaction catalysed:
- (S)-2-ureidoglycine + glyoxylate = N-carbamoyl-2-oxoglycine + glycine
Rhea reactions: (S)-2-ureidoglycine + glyoxylate = N-carbamoyl-2-oxoglycine + glycine (RHEA:33867)
Cofactors recorded on its proteins: pyridoxal 5'-phosphate (1)
Pathways recorded on its proteins:
- Nitrogen metabolism; (S)-allantoin degradation (1)

Swiss-Prot proteins (1 in 1 organisms):
- Bacillus subtilis (strain 168): pucG (O32148)

This is EC 2.6.1.112, (S)-ureidoglycine--glyoxylate transaminase.
Other names: (S)-ureidoglycine--glyoxylate aminotransferase; UGXT
Class: Transferases (EC 2.-.-.-) > Transferring nitrogenous groups (EC 2.6.-.-) > Transaminases (EC 2.6.1.-)
Comments:
- The protein, found in bacteria, can use other amino-group acceptors, but is specific for (S)-ureidoglycine.
